Riboflavin biosynthesis in Escherichia coli (strain K12)

Class: Cofactor biosynthesis

Sub-pathway: 2-hydroxy-3-oxobutyl phosphate from D-ribulose 5-phosphate
Step 1 of 1: 3,4-dihydroxy-2-butanone 4-phosphate synthase, gene ribB (b3041), UniProt P0A7J0, EC 4.1.99.12
  D-ribulose 5-phosphate => (2S)-2-hydroxy-3-oxobutyl phosphate + formate + H(+) [RHEA:18457] PMID:1597419
  Cofactors: Mg(2+), Mn(2+)
  Location: Cell membrane; Peripheral membrane protein

Sub-pathway: 5-amino-6-(D-ribitylamino)uracil from GTP
Step 1 of 4: GTP cyclohydrolase-2, gene ribA (b1277), UniProt P0A7I7, EC 3.5.4.25
  GTP + 4 H2O = 2,5-diamino-6-hydroxy-4-(5-phosphoribosylamino)-pyrimidine + formate + 2 phosphate + 3 H(+) [RHEA:23704] PMID:8320220
  Cofactors: Zn(2+)
  Regulation: Competitively inhibited by pyrophosphate.
  Function: Catalyzes the conversion of GTP to 2,5-diamino-6-ribosylamino-4(3H)-pyrimidinone 5'-phosphate (DARP), formate and pyrophosphate.
Step 2 of 4: Riboflavin biosynthesis protein RibD, gene ribD (b0414), UniProt P25539, EC 3.5.4.26, 1.1.1.193
  2,5-diamino-6-hydroxy-4-(5-phosphoribosylamino)-pyrimidine + H2O + H(+) => 5-amino-6-(5-phospho-D-ribosylamino)uracil + NH4(+) [RHEA:21868] PMID:9068650
  5-amino-6-(5-phospho-D-ribitylamino)uracil + NADP(+) => 5-amino-6-(5-phospho-D-ribosylamino)uracil + NADPH + H(+) [RHEA:17845] PMID:9068650
  Cofactors: Zn(2+)
  Function: Converts 2,5-diamino-6-(ribosylamino)-4(3h)-pyrimidinone 5'-phosphate into 5-amino-6-(ribosylamino)-2,4(1h,3h)-pyrimidinedione 5'-phosphate.
  Evidence for the pathway: curator inference (PMID:9068650)
Step 3 of 4: Riboflavin biosynthesis protein RibD, gene ribD (b0414), UniProt P25539, EC 3.5.4.26, 1.1.1.193
  2,5-diamino-6-hydroxy-4-(5-phosphoribosylamino)-pyrimidine + H2O + H(+) => 5-amino-6-(5-phospho-D-ribosylamino)uracil + NH4(+) [RHEA:21868] PMID:9068650
  5-amino-6-(5-phospho-D-ribitylamino)uracil + NADP(+) => 5-amino-6-(5-phospho-D-ribosylamino)uracil + NADPH + H(+) [RHEA:17845] PMID:9068650
  Cofactors: Zn(2+)
  Evidence for the pathway: curator inference (PMID:9068650)
Step 4 of 4: 5-amino-6-(5-phospho-D-ribitylamino)uracil phosphatase YbjI, gene ybjI (b0844), UniProt P75809, EC 3.1.3.104
  5-amino-6-(5-phospho-D-ribitylamino)uracil + H2O = 5-amino-6-(D-ribitylamino)uracil + phosphate [RHEA:25197] PMID:24123841
  Cofactors: Mg(2+), Mn(2+), Co(2+), Zn(2+)
  Evidence for the pathway: curator inference (PMID:24123841)
Step 4 of 4: 5-amino-6-(5-phospho-D-ribitylamino)uracil phosphatase YigB, gene yigB (b3812), UniProt P0ADP0, EC 3.1.3.104
  5-amino-6-(5-phospho-D-ribitylamino)uracil + H2O = 5-amino-6-(D-ribitylamino)uracil + phosphate [RHEA:25197] PMID:24123841
  Cofactors: Mg(2+), Mn(2+), Co(2+), Zn(2+)
  Evidence for the pathway: curator inference (PMID:24123841)

Sub-pathway: riboflavin from 2-hydroxy-3-oxobutyl phosphate and 5-amino-6-(D-ribitylamino)uracil
Step 1 of 2: 6,7-dimethyl-8-ribityllumazine synthase, gene ribE (b0415), UniProt P61714, EC 2.5.1.78
  (2S)-2-hydroxy-3-oxobutyl phosphate + 5-amino-6-(D-ribitylamino)uracil = 6,7-dimethyl-8-(1-D-ribityl)lumazine + phosphate + 2 H2O + H(+) [RHEA:26152] PMID:8969176
  Function: Catalyzes the formation of 6,7-dimethyl-8-ribityllumazine by condensation of 5-amino-6-(D-ribitylamino)uracil with 3,4-dihydroxy-2-butanone 4-phosphate. This is the penultimate step in the biosynthesis of riboflavin.
  Evidence for the pathway: experimental (PMID:8969176)
Step 2 of 2: Riboflavin synthase, gene ribC (b1662), UniProt P0AFU8, EC 2.5.1.9
  2 6,7-dimethyl-8-(1-D-ribityl)lumazine + H(+) = 5-amino-6-(D-ribitylamino)uracil + riboflavin [RHEA:20772] PMID:9022701
  Function: Catalyzes the dismutation of two molecules of 6,7-dimethyl-8-ribityllumazine, resulting in the formation of riboflavin and 5-amino-6-(D-ribitylamino)uracil.
